Pathway: dUMP biosynthesis
Organism: Natronomonas pharaonis (strain ATCC 35678 / DSM 2160 / CIP 103997 / JCM 8858 / NBRC 14720 / NCIMB 2260 / Gabara) (Halobacterium pharaonis)

Class: Pyrimidine metabolism

Sub-pathway: dUMP from dCTP (dUTP route)
Step 1 of 2: dCTP deaminase, gene dcd (NP_5166A), UniProt Q3IMI4, EC 3.5.4.13
  dCTP + H2O + H(+) = dUTP + NH4(+) [RHEA:22680]
  Evidence for the pathway: by sequence model
